Organism: Aspergillus oryzae (strain ATCC 42149 / RIB 40) (Yellow koji mold)

Member: Cytoplasmic tRNA 2-thiolation protein 2, gene ncs2, UniProt Q2U667
  Location: Cytoplasm
  Function: Plays a central role in 2-thiolation of mcm(5)S(2)U at tRNA wobble positions of tRNA(Lys), tRNA(Glu) and tRNA(Gln). May act by forming a heterodimer with ncs6 that ligates sulfur from thiocarboxylated urm1 onto the uridine of tRNAs at wobble position. Prior mcm(5) tRNA modification by the elongator complex is required for 2-thiolation. May also be involved in protein urmylation.
  Evidence for the pathway: by sequence model
Member: Adenylyltransferase and sulfurtransferase uba4, gene uba4, UniProt Q2TWN3, EC 2.7.7.80, 2.8.1.11
  [molybdopterin-synthase sulfur-carrier protein]-C-terminal Gly-Gly + ATP + H(+) = [molybdopterin-synthase sulfur-carrier protein]-C-terminal Gly-Gly-AMP + diphosphate [RHEA:43616]
  [molybdopterin-synthase sulfur-carrier protein]-C-terminal Gly-Gly-AMP + S-sulfanyl-L-cysteinyl-[cysteine desulfurase] + AH2 = [molybdopterin-synthase sulfur-carrier protein]-C-terminal-Gly-aminoethanethioate + L-cysteinyl-[cysteine desulfurase] + A + AMP + 2 H(+) [RHEA:48612]
  Cofactors: Zn(2+)
  Location: Cytoplasm, cytosol
  Evidence for the pathway: by sequence model
Member: Ubiquitin-related modifier 1, gene urm1, UniProt Q2U9H6
  Location: Cytoplasm
  Function: Acts as a sulfur carrier required for 2-thiolation of mcm(5)S(2)U at tRNA wobble positions of cytosolic tRNA(Lys), tRNA(Glu) and tRNA(Gln). Serves as sulfur donor in tRNA 2-thiolation reaction by being thiocarboxylated (-COSH) at its C-terminus by the MOCS3 homolog UBA4. The sulfur is then transferred to tRNA to form 2-thiolation of mcm(5)S(2)U. Prior mcm(5) tRNA modification by the elongator complex is required for 2-thiolation. Also acts as a ubiquitin-like protein (UBL) that is covalently conjugated via an isopeptide bond to lysine residues of target proteins such as AHP1. The thiocarboxylated form serves as substrate for conjugation and oxidative stress specifically induces the formation of UBL-protein conjugates.
  Evidence for the pathway: by sequence model

Pathway: 5-methoxycarbonylmethyl-2-thiouridine-tRNA biosynthesis (trna modification) in Aspergillus oryzae (strain ATCC 42149 / RIB 40) (Yellow koji mold).
